N-(6-chlorophenoxyhexyl)-N''-cyano-N''-4-pyridylguanidine
organism not stated, Comparative Toxicogenomics Database, MeSH C401312

N-(6-chlorophenoxyhexyl)-N''-cyano-N''-4-pyridylguanidine results in decreased activity of protein:
- NAMPT (PMID 25505128)
